Gamma-aminobutyric acid receptor subunit beta-2 (gene GABRB2, UniProt P0C2W5, BMDBP01836)

Organism: Bos taurus
Type: enzyme
General function: Involved in chloride channel activity
Specific function: Component of the heteropentameric receptor for GABA, the major inhibitory neurotransmitter in the vertebrate brain. Functions also as histamine receptor and mediates cellular responses to histamine. Functions as receptor for diazepines and various anesthetics, such as pentobarbital; these are bound at a separate allosteric effector binding site. Functions as ligand-gated chloride channel.

Associated metabolites
Gamma-Aminobutyric acid; Chlorine